Organism: Homo sapiens

Subunits
Heat shock 70kDa protein 1A variant (UniProt Q59EJ3)
Eukaryotic translation initiation factor 4 gamma 1 (EIF4G1, UniProt Q04637). Component of the protein complex eIF4F, which is involved in the recognition of the mRNA cap, ATP-dependent unwinding of 5'-terminal secondary structure and recruitment of mRNA to the ribosome.
Heterogeneous nuclear ribonucleoprotein D0 (HNRNPD, UniProt Q14103). Binds with high affinity to RNA molecules that contain AU-rich elements (AREs) found within the 3'-UTR of many proto-oncogenes and cytokine mRNAs. Also binds to double- and single-stranded DNA sequences in a specific manner and functions a transcription factor. Each of the RNA-binding domains specifically can bind solely to a single-stranded non-monotonous 5'-UUAG-3' sequence and also weaker to the single-stranded 5'-TTAGGG-3' telomeric DNA repeat. Binds RNA oligonucleotides with 5'-UUAGGG-3' repeats more tightly than the telomeric single-stranded DNA 5'-TTAGGG-3' repeats. Binding of RRM1 to DNA inhibits the formation of DNA quadruplex structure which may play a role in telomere elongation. May be involved in translationally coupled mRNA turnover. Implicated with other RNA-binding proteins in the cytoplasmic deadenylation/translational and decay interplay of the FOS mRNA mediated by the major coding-region determinant of instability (mCRD) domain. May play a role in the regulation of the rhythmic expression of circadian clock core genes. Directly binds to the 3'UTR of CRY1 mRNA and induces CRY1 rhythmic translation. May also be involved in the regulation of PER2 translation.
Heat shock cognate 71 kDa protein (HSPA8, UniProt P11142). Acts as a repressor of transcriptional activation. Inhibits the transcriptional coactivator activity of CITED1 on Smad-mediated transcription. Chaperone. Component of the PRP19-CDC5L complex that forms an integral part of the spliceosome and is required for activating pre-mRNA splicing. May have a scaffolding role in the spliceosome assembly as it contacts all other components of the core complex. Binds bacterial lipopolysaccharide (LPS) et mediates LPS-induced inflammatory response, including TNF secretion by monocytes. Participates in the ER-associated degradation (ERAD) quality control pathway in conjunction with J domain-containing co-chaperones and the E3 ligase CHIP.
Polyadenylate-binding protein 1 (PABPC1, UniProt P11940). Binds the poly(A) tail of mRNA, including that of its own transcript. May be involved in cytoplasmic regulatory processes of mRNA metabolism such as pre-mRNA splicing. Its function in translational initiation regulation can either be enhanced by PAIP1 or repressed by PAIP2. Can probably bind to cytoplasmic RNA sequences other than poly(A) in vivo. Involved in translationally coupled mRNA turnover. Implicated with other RNA-binding proteins in the cytoplasmic deadenylation/translational and decay interplay of the FOS mRNA mediated by the major coding-region determinant of instability (mCRD) domain. Involved in regulation of nonsense-mediated decay (NMD) of mRNAs containing premature stop codons; for the recognition of premature termination codons (PTC) and initiation of NMD a competitive interaction between UPF1 and PABPC1 with the ribosome-bound release factors is proposed.

Enzyme or complex: PABPC1-HSPA8-HNRPD-EIF4G1 complex